Type: complex
Organism: Homo sapiens

Targets:
1. [this complex] up-regulates the activity of LRP6 by phosphorylation at Ser1490. PMID 24794231
2. [this complex] destabilizes CCNY by phosphorylation at Ser73, Ser71. PMID 24794231

Regulator: CyclinY/CDK14
Identifier: SIGNOR-C541
Members: CDK14, CCNY